Deciphering a Cyclodipeptide Synthase Pathway Encoding Prenylated Indole Alkaloids in Streptomyces leeuwenhoekii
Deciphering a Cyclodipeptide Synthase Pathway Encoding Prenylated Indole Alkaloids in Streptomyces leeuwenhoekii. Yuqiao Zhang, et al. Appl Environ Microbiol. 2021 Jun;87(11):e02525-20. PMC8208138, F7

The proposed biosynthetic pathway encoded by the saz locus.
